Apoptosis model induced by fatty acid metabolism
Research progress, challenges and perspectives of phospholipids metabolism in the LXR-LPCAT3 signaling pathway and its relation to NAFLD (Review). Junmin Wang, et al. Int J Mol Med. 2024 Apr;53(4). PMC10903931, F4

Schematic diagram of apoptosis model induced by fatty acid metabolism. DAG is produced when FFA entering the glycerol backbone can be converted into LPC or TG. Steatosis or hepatitis may occur when the TG pathway or the LPC pathway, respectively, is dominant. LPC can also be derived from PA. LPC may activate the JNK pathway by activating GPCR, and may also activate the ER stress pathway, thereby inducing cell apoptosis. DAG, diacylglycerol; FFA, free fatty acid; LPC, lyso-phosphatidyl-choline; TG, triglyceride; PA, phosphatidic acid; JNK, c-Jun N-terminal kinase; GPCR, G protein-coupled receptor; ER, endoplasmic reticulum; CHOP, C/EBP homologous protein; PC, phosphatidylcholine

Candidate Homo sapiens genes, from OCR of the figure and alias matching: TG, PC, BAX
